# Ccl5
Organism: Mus musculus
Protein name: C-C motif chemokine 5

Receptors in cell-cell communication lists:
Ccr1 (C-C chemokine receptor type 1): listed by Baccin 2020, Cain 2020, CellChatDB v2, CellTalkDB, ConnectomeDB2025, Ding 2016, LIANA mouse consensus, NicheNet v1, Yuzwa 2016; CCL signalling; secreted signaling; KEGG: mmu04060; inferred from the human pair; Chemokine; secreted ligand; curators' verdict: correct; PMID 17641205, 11116158, 12270118, 14637022, 9289016, 9624164, 8530354, 7545673
Ccr3 (Probable C-C chemokine receptor type 3): listed by Baccin 2020, Cain 2020, CellChatDB v2, CellTalkDB, ConnectomeDB2025, LIANA mouse consensus, NicheNet v1, Skelly 2018, Yuzwa 2016; CCL signalling; secreted signaling; KEGG: mmu04060; inferred from the human pair; Chemokine; secreted ligand; curators' verdict: not expressed; PMID 26249173, 8642344, 9289016
Ccr5 (C-C chemokine receptor type 5): listed by Baccin 2020, Cain 2020, CellChatDB v2, CellTalkDB, ConnectomeDB2025, Ding 2016, LIANA mouse consensus, NicheNet v1, Yuzwa 2016; CCL signalling; secreted signaling; KEGG: mmu04060; inferred from the human pair; Chemokine; secreted ligand; curators' verdict: correct; PMID 11254730, 10318947, 10477718, 11116158, 11700073, 14637022, 8663314, 9289016, 12964882, 16298345, 9790730
Ackr2 (Atypical chemokine receptor 2): listed by Baccin 2020, Cain 2020, CellChatDB v2, CellTalkDB, ConnectomeDB2025, LIANA mouse consensus, NicheNet v1, Skelly 2018; CCL signalling; secreted signaling; inferred from the human pair; Chemokine; secreted ligand; curators' verdict: incorrect; PMID 26740381, 10699158, 24218476, 25297873, 9405404
Ackr4 (Atypical chemokine receptor 4): listed by Baccin 2020, Cain 2020, CellTalkDB, LIANA mouse consensus, NicheNet v1, Skelly 2018, Yuzwa 2016; predicted; Chemokine; secreted ligand; curators' verdict: incorrect; PMID 21056554, 9469451
Ccr4 (C-C chemokine receptor type 4): listed by Baccin 2020, CellChatDB v2, CellTalkDB, ConnectomeDB2025, LIANA mouse consensus, NicheNet v1, Skelly 2018; CCL signalling; secreted signaling; KEGG: mmu04060; inferred from the human pair; Chemokine; secreted ligand; curators' verdict: not expressed; PMID 24218476, 12270118, 8573157
Gpr75 (Probable G protein-coupled receptor 75): listed by Baccin 2020, Cain 2020, CellTalkDB, ConnectomeDB2025, LIANA mouse consensus, NicheNet v1, Skelly 2018; inferred from the human pair; Chemokine; secreted ligand; curators' verdict: not expressed; PMID 29772059, 17001303
Sdc4 (Syndecan-4): listed by Baccin 2020, Cain 2020, ConnectomeDB2025, LIANA mouse consensus, NicheNet v1, Skelly 2018, Yuzwa 2016; inferred from the human pair; predicted; Chemokine; secreted ligand; curators' verdict: irrelevant; PMID 14637022
Ackr1 (Atypical chemokine receptor 1): listed by Cain 2020, CellChatDB v2, CellTalkDB, ConnectomeDB2025, NicheNet v1, Yuzwa 2016; CCL signalling; secreted signaling; predicted; PMID 26740381, 10699158, 12081195, 13679391, 15358176, 17416748
Cxcr3 (C-X-C chemokine receptor type 3): listed by Baccin 2020, Cain 2020, LIANA mouse consensus, NicheNet v1, Skelly 2018, Yuzwa 2016; Chemokine; secreted ligand; curators' verdict: irrelevant; PMID 9660793
Sdc1 (Syndecan-1): listed by Baccin 2020, Cain 2020, ConnectomeDB2025, LIANA mouse consensus, NicheNet v1, Skelly 2018; inferred from the human pair; predicted; Chemokine; secreted ligand; curators' verdict: irrelevant; PMID 14637022
Ccrl2 (C-C chemokine receptor-like 2): listed by CellTalkDB, ConnectomeDB2025, LIANA mouse consensus; inferred from the human pair; PMID 21056554, 18397265
Adra2a (Alpha-2A adrenergic receptor): listed by LIANA mouse consensus, NicheNet v1; predicted
Ccr10 (C-C chemokine receptor type 10): listed by ConnectomeDB2025, NicheNet v1; inferred from the human pair; predicted; PMID 9364936
Cnot6 (CCR4-NOT transcription complex subunit 6): listed by Cain 2020, Yuzwa 2016
Cxcr5 (C-X-C chemokine receptor type 5): listed by NicheNet v1, Yuzwa 2016; predicted
Dpp4 (Dipeptidyl peptidase 4): listed by ConnectomeDB2025, LIANA mouse consensus; inferred from the human pair; PMID 9516414
Grm7 (Metabotropic glutamate receptor 7): listed by LIANA mouse consensus, NicheNet v1; predicted
Mtnr1a (Melatonin receptor type 1A): listed by LIANA mouse consensus, NicheNet v1; predicted
Ackr3 (Atypical chemokine receptor 3): listed by NicheNet v1; predicted
Adora1 (Adenosine receptor A1): listed by NicheNet v1; predicted
Adora3 (Adenosine receptor A3): listed by NicheNet v1; predicted
Adra2b (Alpha-2B adrenergic receptor): listed by NicheNet v1; predicted
Adra2c (Alpha-2C adrenergic receptor): listed by NicheNet v1; predicted
Agtr2 (Type-2 angiotensin II receptor): listed by NicheNet v1; predicted
Aplnr (Apelin receptor): listed by NicheNet v1; predicted
Bdkrb1 (B1 bradykinin receptor): listed by NicheNet v1; predicted
Bdkrb2 (B2 bradykinin receptor): listed by NicheNet v1; predicted
C3ar1 (C3a anaphylatoxin chemotactic receptor): listed by NicheNet v1; predicted
C5ar1 (C5a anaphylatoxin chemotactic receptor 1): listed by NicheNet v1; predicted
Casr (Extracellular calcium-sensing receptor): listed by NicheNet v1; predicted
Ccr1l1 (C-C chemokine receptor 1-like protein 1): listed by CellChatDB v2; CCL signalling; secreted signaling; KEGG: mmu04060
Ccr2 (C-C chemokine receptor type 2): listed by NicheNet v1; predicted
Ccr6 (C-C chemokine receptor type 6): listed by NicheNet v1; predicted
Ccr7 (C-C chemokine receptor type 7): listed by NicheNet v1; predicted
Ccr8 (C-C chemokine receptor type 8): listed by NicheNet v1; predicted
Ccr9 (C-C chemokine receptor type 9): listed by NicheNet v1; predicted
Cdh1 (Cadherin-1): listed by NicheNet v1; predicted
Chrm2 (Muscarinic acetylcholine receptor M2): listed by NicheNet v1; predicted
Chrm4 (Muscarinic acetylcholine receptor M4): listed by NicheNet v1; predicted
Cnr1 (Cannabinoid receptor 1): listed by NicheNet v1; predicted
Cnr2 (Cannabinoid receptor 2): listed by NicheNet v1; predicted
Cxcr1 (C-X-C chemokine receptor type 1): listed by NicheNet v1; predicted
Cxcr2 (C-X-C chemokine receptor type 2): listed by NicheNet v1; predicted
Cxcr4 (C-X-C chemokine receptor type 4): listed by NicheNet v1; predicted
Cxcr6 (C-X-C chemokine receptor type 6): listed by NicheNet v1; predicted
Drd2 (Dopamine receptor D2): listed by NicheNet v1; predicted
Drd3 (Dopamine receptor D3): listed by NicheNet v1; predicted
Drd4 (Dopamine receptor D4): listed by NicheNet v1; predicted
Fpr1 (N-formyl peptide receptor 1): listed by NicheNet v1; predicted
Fpr2 (Formyl peptide receptor 2): listed by NicheNet v1; predicted
Gabbr1 (Gamma-aminobutyric acid type B receptor subunit 1): listed by NicheNet v1; predicted
Gabbr2 (Gamma-aminobutyric acid type B receptor subunit 2): listed by NicheNet v1; predicted
Galr1 (Galanin receptor type 1): listed by NicheNet v1; predicted
Galr2 (Galanin receptor type 2): listed by NicheNet v1; predicted
Galr3 (Galanin receptor type 3): listed by NicheNet v1; predicted
Gper1 (G protein-coupled estrogen receptor 1): listed by NicheNet v1; predicted
Gpr17 (Uracil nucleotide/cysteinyl leukotriene receptor): listed by NicheNet v1; predicted
Gpr18 (N-arachidonyl glycine receptor): listed by NicheNet v1; predicted
Gpr55 (G protein-coupled receptor 55): listed by NicheNet v1; predicted
Grm2 (Metabotropic glutamate receptor 2): listed by NicheNet v1; predicted
Grm3 (Metabotropic glutamate receptor 3): listed by NicheNet v1; predicted
Grm4 (Metabotropic glutamate receptor 4): listed by NicheNet v1; predicted
Grm6 (Metabotropic glutamate receptor 6): listed by NicheNet v1; predicted
Grm8 (Metabotropic glutamate receptor 8): listed by NicheNet v1; predicted
Hcar1 (Hydroxycarboxylic acid receptor 1): listed by NicheNet v1; predicted
Hcar2 (Hydroxycarboxylic acid receptor 2): listed by NicheNet v1; predicted
Hrh3 (Histamine H3 receptor): listed by NicheNet v1; predicted
Hrh4 (Histamine H4 receptor): listed by NicheNet v1; predicted
Htr1a (5-hydroxytryptamine receptor 1A): listed by NicheNet v1; predicted
Htr1b (5-hydroxytryptamine receptor 1B): listed by NicheNet v1; predicted
Htr1d (5-hydroxytryptamine receptor 1D): listed by NicheNet v1; predicted
Htr1f (5-hydroxytryptamine receptor 1F): listed by NicheNet v1; predicted
Htr5a (5-hydroxytryptamine receptor 5A): listed by NicheNet v1; predicted
Lpar1 (Lysophosphatidic acid receptor 1): listed by NicheNet v1; predicted
Lpar2 (Lysophosphatidic acid receptor 2): listed by NicheNet v1; predicted
Lpar3 (Lysophosphatidic acid receptor 3): listed by NicheNet v1; predicted
Lpar5 (Lysophosphatidic acid receptor 5): listed by NicheNet v1; predicted
Mchr1 (Melanin-concentrating hormone receptor 1): listed by NicheNet v1; predicted
Mtnr1b (Melatonin receptor type 1B): listed by NicheNet v1; predicted
Nmur1 (Neuromedin-U receptor 1): listed by NicheNet v1; predicted
Nmur2 (Neuromedin-U receptor 2): listed by NicheNet v1; predicted
Npbwr1 (Neuropeptides B/W receptor type 1): listed by NicheNet v1; predicted
Npy1r (Neuropeptide Y receptor type 1): listed by NicheNet v1; predicted
Npy2r (Neuropeptide Y receptor type 2): listed by NicheNet v1; predicted
Npy4r (Neuropeptide Y receptor type 4): listed by NicheNet v1; predicted
Npy5r (Neuropeptide Y receptor type 5): listed by NicheNet v1; predicted
Oprd1 (Delta-type opioid receptor): listed by NicheNet v1; predicted
Oprk1 (Kappa-type opioid receptor): listed by NicheNet v1; predicted
Oprl1 (Nociceptin receptor): listed by NicheNet v1; predicted
Oprm1 (Mu-type opioid receptor): listed by NicheNet v1; predicted
Oxgr1 (2-oxoglutarate receptor 1): listed by NicheNet v1; predicted
P2ry12 (P2Y purinoceptor 12): listed by NicheNet v1; predicted
P2ry13 (P2Y purinoceptor 13): listed by NicheNet v1; predicted
P2ry14 (P2Y purinoceptor 14): listed by NicheNet v1; predicted
P2ry4 (P2Y purinoceptor 4): listed by NicheNet v1; predicted
Pigr (Polymeric immunoglobulin receptor): listed by NicheNet v1; predicted
Ptgdr2 (Prostaglandin D2 receptor 2): listed by NicheNet v1; predicted
Ptger3 (Prostaglandin E2 receptor EP3 subtype): listed by NicheNet v1; predicted
Rxfp3 (Relaxin-3 receptor 1): listed by NicheNet v1; predicted
Rxfp4 (Relaxin-3 receptor 2): listed by NicheNet v1; predicted
S1pr1 (Sphingosine 1-phosphate receptor 1): listed by NicheNet v1; predicted
S1pr2 (Sphingosine 1-phosphate receptor 2): listed by NicheNet v1; predicted
S1pr3 (Sphingosine 1-phosphate receptor 3): listed by NicheNet v1; predicted
S1pr4 (Sphingosine 1-phosphate receptor 4): listed by NicheNet v1; predicted
S1pr5 (Sphingosine 1-phosphate receptor 5): listed by NicheNet v1; predicted
Sstr1 (Somatostatin receptor type 1): listed by NicheNet v1; predicted
Sstr2 (Somatostatin receptor type 2): listed by NicheNet v1; predicted
Sstr3 (Somatostatin receptor type 3): listed by NicheNet v1; predicted
Sstr4 (Somatostatin receptor type 4): listed by NicheNet v1; predicted
Sstr5 (Somatostatin receptor type 5): listed by NicheNet v1; predicted
Sucnr1 (Succinate receptor 1): listed by NicheNet v1; predicted
Tas2r108: listed by NicheNet v1; predicted
Tas2r114 (Taste receptor type 2 member 114): listed by NicheNet v1; predicted
Tas2r118: listed by NicheNet v1; predicted
Tas2r119 (Taste receptor type 2 member 119): listed by NicheNet v1; predicted
Tas2r120 (Taste receptor type 2 member 120): listed by NicheNet v1; predicted
Tas2r121: listed by NicheNet v1; predicted
Tas2r126: listed by NicheNet v1; predicted
Tas2r130: listed by NicheNet v1; predicted
Tas2r135 (Taste receptor type 2 member 135): listed by NicheNet v1; predicted
Tas2r136 (Taste receptor type 2 member 136): listed by NicheNet v1; predicted
Tas2r137: listed by NicheNet v1; predicted
Tas2r138: listed by NicheNet v1; predicted
Tas2r139: listed by NicheNet v1; predicted
Tas2r140 (Taste receptor type 2 member 140): listed by NicheNet v1; predicted
Tas2r144: listed by NicheNet v1; predicted